MNXR190814: CMP deaminase

Reaction: CMP (MNXM1103302) + H(+) (MNXM1) + H2O (WATER) = UMP (MNXM1104823) + NH4(+) (MNXM729302)
Mass and charge balanced.
Compounds:
- CMP (MNXM1103302; chebi:60377), C9H12N3O8P, charge -2, SMILES NC1=NC(=O)N([C@@H]2O[C@H](COP(=O)([O-])[O-])[C@@H](O)[C@H]2O)C=C1
- H(+) (MNXM1; mnx:PROTON), H, charge 1, SMILES [H+]
- H2O (WATER; mnx:WATER), H2O, charge 0, SMILES [H]O[H]
- UMP (MNXM1104823; chebi:57865), C9H11N2O9P, charge -2, SMILES O=C1C=CN([C@@H]2O[C@H](COP(=O)([O-])[O-])[C@@H](O)[C@H]2O)C(=O)N1
- NH4(+) (MNXM729302; chebi:28938), H4N, charge 1, SMILES [H][N+]([H])([H])[H]
EC numbers: 3.5.4.12 (dCMP deaminase)

The same reaction in each source database:
- BiGG CMPDAi (CMP deaminase): Ammonium + UMP C9H11N2O9P = CMP C9H12N3O8P + H+ + H2O H2O
- ModelSEED rxn10054 (dCMP deaminase (CMP); DCMPDA3ir): H2O + CMP + H+ = NH3 + UMP
- VMH CMPDAi: h + Water + CMP => Ammonium + UMP
